Pathway figure: Regulated Necrosis and Failed Repair in Cisplatin-Induced Chronic Kidney Disease
Paper: Regulated Necrosis and Failed Repair in Cisplatin-Induced Chronic Kidney Disease. Sarah I. Landau, et al. Kidney Int. ;95(4):797-814. PMC6543531, F8
Candidate Homo sapiens genes, from OCR of the figure and alias matching: PROC, NTN1, LCN2, NRG1, PMAIP1, PPARD, TP53INP1, KCNB1, EPHB2, IL17RD, SMAD7, FOS, CDKN1A
Candidate Mus musculus genes, from OCR of the figure and alias matching: Proc, Ntn1, Lcn2, Nrg1, Pmaip1, Ppard, Kcnb1, Ephb2, Il17rd, Smad7, Fos, Cdkn1a

Caption: Variation in “Necrosis of Kidney” Pathway Activity Ingenuity Pathway Analysis (IPA) prediction of the interactive network between the differentially expressed genes and the downstream function “necrosis of kidney”. Red, genes overexpressed; green, genes underexpressed; orange, function predicted to be activated; blue, function predicted to be inhibited. (A) Three days following the first dose (B) Two weeks following the first dose (C) Two weeks following the second dose. Changes in expression of Lcn2 (NGAL), CKDN1A (p21), MLKL and TLR2 were of particular interest given their known roles in injury response, cell cycle arrest, and regulated necrosis, respectively.
